Organism: Homo sapiens
Source: CORUM
Cell line: MCF-7 cells
Purification: coimmunoprecipitation
Reference: PMID 26492917

Subunits (3):
- PPARGC1A (PPARG coactivator 1 alpha): Peroxisome proliferator-activated receptor gamma coactivator 1-alpha
- EGLN2 (egl-9 family hypoxia inducible factor 2): Prolyl hydroxylase EGLN2
- NFE2L1 (NFE2 like bZIP transcription factor 1): Endoplasmic reticulum membrane sensor NFE2L1

Complex: EGLN2-NFE2L1-PPARGC1A complex
By forming an activator complex with PGC1alpha and NRF1 on chromatin, EglN2 promotes the transcription of ferridoxin reductase (FDXR) and maintains mitochondrial function. These findings suggest that EglN2 regulates mitochondrial function in ERalpha-positive breast cancer (PMID:26492917).
Synonyms: EglN2-NRF1-PGC1alpha complex
Functions: transcription coactivator activity; regulation of gene expression; cellular response to hypoxia; regulation of cellular response to hypoxia
Disease: EglN2 (PHD1) prolyl hydroxylase is an important oxygen sensor contributing to breast tumorigenesis. The transcription of ferridoxin reductase (FDXR) contributes to breast tumorigenesis in vitro and in vivo.
